Hypothesized mechanism of S5-induced death of human melanoma A375 cells
S5, a Withanolide Isolated from Physalis Pubescens L., Induces G2/M Cell Cycle Arrest via the EGFR/P38 Pathway in Human Melanoma A375 Cells. Yuqi Fan, et al. Molecules. 2018 Dec;23(12):3175. PMC6321527, Figure 5

Schematic diagram of hypothesized mechanism of S5-induced death of human melanoma A375 cells.

Candidate Homo sapiens genes, from OCR of the figure and alias matching: EGFR, CDC25C, CCNB1
